SCN1B: pathway-derived functional interactions
Reactome functional interaction network. Organism: Homo sapiens.

- SCN1B is acted on by [activation] FGF11, FGF12, FGF13, FGF14, RANGRF.
- SCN1B is functionally linked, without direction, to [same complex, shared input] ANK1, ANK2, NFASC, NRCAM, SPTA1, SPTAN1, SPTB, SPTBN1, SPTBN2, SPTBN4, SPTBN5.
- SCN1B is functionally linked, without direction, to [same complex] SCN5A.
- SCN1B is functionally linked, without direction, to [same reaction] CALM3.
- SCN1B is inhibited by (-) [inhibition] CAMK2A, CAMK2B, CAMK2D, CAMK2G.